MNXR147391: lactose:(acceptor) 3-oxidoreductase

Reaction: Reduced acceptor (MNXM1102419) + 3'-ketolactose (MNXM1104439) = lactose (MNXM1104432) + Acceptor (MNXM8975)
Not balanced or not checked.
Compounds:
- Reduced acceptor (MNXM1102419; keggC:C00030)
- 3'-ketolactose (MNXM1104439; chebi:27571), C12H20O11, charge 0, SMILES O=C1[C@@H](O)[C@H](O[C@H]2[C@H](O)[C@@H](O)[C@H](O)O[C@@H]2CO)O[C@H](CO)[C@@H]1O
- lactose (MNXM1104432; chebi:17716), C12H22O11, charge 0, SMILES OC[C@H]1O[C@@H](O[C@H]2[C@H](O)[C@@H](O)C(O)O[C@@H]2CO)[C@H](O)[C@@H](O)[C@H]1O
- Acceptor (MNXM8975; keggC:C00028)
EC numbers: 1.1.99.13 (glucoside 3-dehydrogenase (acceptor))

The same reaction in each source database:
- KEGG R01680 (lactose:(acceptor) 3-oxidoreductase): Lactose + Acceptor <=> 3-Ketolactose + Reduced acceptor
